# GRK5 (G protein-coupled receptor kinase 5)

Organism: Homo sapiens
Source: PhosphoSitePlus kinase-substrate dataset
Notation: residue and position, then seven residues on each side, with modifiable residues in lower case

Substrates (9):
- ADRB2 (adrenoceptor beta 2): S355 KAyGNGyssNGNtGE (in vitro, cow kinase); S356 AyGNGyssNGNtGEQ (in vitro, cow kinase); S396 GHQGtVPsDNIDsQG (in vitro); S407 DsQGRNCstNDsLL_ (in vitro); S411 RNCstNDsLL_____ (in vitro); S355 KAyGNGyssNGNtGE (in vivo and in vitro); T393 DFVGHQGtVPsDNID (in vitro); S401 VPsDNIDsQGRNCst (in vitro); S356 AyGNGyssNGNtGEQ (in vivo and in vitro); T384 LCEDLPGtEDFVGHQ (in vitro)
- FZD6 (frizzled class receptor 6): S648 sVSESARsEGRIsPK (in vivo)
- GPBAR1 (G protein-coupled bile acid receptor 1): S324 YHPSsQssVDLDLN_ (in vivo); S323 AYHPSsQssVDLDLN (in vivo); S321 SIAYHPSsQssVDLD (in vivo); S310 WGRASRDsPGPSIAY (in vivo)
- GRK5 (G protein-coupled receptor kinase 5): T485 LDIEQFstVkGVNLD (in vitro); T10 LENIVANtVLLkARE (in vivo); S484 VLDIEQFstVkGVNL (in vitro)
- HDAC6 (histone deacetylase 6): S22 RsRQNPQsPPQDSsV (in vivo and in vitro)
- MSN (moesin): T66 LkLNKkVtAQDVrkE in FERM_N (in vivo and in vitro)
- SNCA (synuclein alpha): S129 NEAyEMPsEEGyQDy in Synuclein (in vivo and in vitro)
- ST13 (ST13 Hsp70 interacting protein): S346 AQNPANMskYQsNPk in STI1 (in vivo and in vitro)
- TP53 (tumor protein p53): T55 DDIEQWFtEDPGPDE in TAD2 (in vivo and in vitro)
